The AcrZ RND auxiliary subunit (AcrZ) Family (TC 8.A.50)
========================================================

Transporter Classification Database family. Class 8: Accessory Factors Involved in Transport; subclass 8.A: Auxiliary transport proteins. 3 transport systems.

8.A.50.1.1  AcrAB (TC# 2.a.6.2.2) accessory protein of 49 aas and 1 N-terminal TMS, AcrZ or YbhT. It interacts directly with the transmembrane region of AcrB and stimulates its activity for certain drugs such as tetracycline, chloramphenicol and puromycin (Hobbs et al. 2012; Du et al. 2015).
  Example: AcrZ of E. coli [Proteobacteria]
  Protein: acrZ (P0AAW9) - Multidrug efflux pump accessory protein AcrZ - Escherichia coli (strain K12) - 1 TMS - Cell inner membrane / Single-pass membrane protein
  Structures: 4C48, 5NG5

8.A.50.1.2  AcrZ homologue of 46 aas
  Example: AcrZ of Morganella morganii [Proteobacteria]
  Protein: J7U9F1 - Length: - Morganella morganii

8.A.50.1.3  AcrZ homologue of 45 aas.
  Example: AcrZ homologue of Xenorhabdus szentirmaii [Proteobacteria]
  Protein: W1IX96 - Length: - Xenorhabdus szentirmaii